MNXR200228: reaction in the MetaNetX namespace

Reaction: D-mannose + S. cerevisiae mannan fragment with alpha-(1,2)-mannosyl-alpha-(1,2)-mannosyl side branch = S. cerevisiae mannan fragment with alpha-(1,3)-mannosyl-alpha-(1,2)-mannosyl-alpha-(1,2)-mannosyl side branch + H2O
Mass and charge balanced.
EC numbers: 3.2.1

The same reaction in each source database:
- MetaCyc RXN-23718: S. cerevisiae mannan fragment with alpha-(1,3)-mannosyl-alpha-(1,2)-mannosyl-alpha-(1,2)-mannosyl side branch + H2O => S. cerevisiae mannan fragment with alpha-(1,2)-mannosyl-alpha-(1,2)-mannosyl side branch + D-mannopyranose
